Lif (MGI:MGI:96787)
GO-CAM causal activity model. Organism: Mus musculus.

Annotated activities:
- Lif has cytokine activity; occurs in uterus [direct assay: PMID 1522892]
- Lif has cytokine activity [sequence orthology: GO_REF:0000008]
- Lif has growth factor activity [sequence orthology: GO_REF:0000008]
- Lif has growth factor activity; occurs in fibroblast [mutant phenotype: PMID 1522892]
- Lif has leukemia inhibitory factor receptor binding [sequence orthology: PMID 7957045]
- Lif acts causally upstream of or within lung alveolus development (results in development of left lung alveolus) [genetic interaction: PMID 16691571]
- Lif acts causally upstream of or within regulation of RNA polymerase II regulatory region sequence-specific DNA binding [direct assay: PMID 21385842]
- Lif acts causally upstream of or within lung vasculature development (results in development of right lung epithelium) [genetic interaction: PMID 16691571]
- Lif acts causally upstream of or within stem cell population maintenance (occurs in inner cell mass; acts on population of epiblast cell) [genetic interaction: PMID 15358627]
- Lif acts causally upstream of or within blood vessel remodeling [genetic interaction: PMID 16691571]
- Lif acts causally upstream of or within positive regulation of peptidyl-tyrosine phosphorylation [sequence orthology: GO_REF:0000008]
- Lif acts causally upstream of or within decidualization [direct assay: PMID 1522892]
- Lif acts causally upstream of or within lung development [genetic interaction: PMID 16691571]
- Lif acts causally upstream of or within stem cell differentiation [direct assay: PMID 22949634]
- Lif acts causally upstream of or within lung vasculature development (results in development of left lung epithelium) [genetic interaction: PMID 16691571]
- Lif acts causally upstream of or within neuron development [genetic interaction: PMID 15716414]
- Lif acts causally upstream of or within positive regulation of cell population proliferation [mutant phenotype, sequence orthology: GO_REF:0000008, PMID 1522892]
- Lif acts causally upstream of or within embryo implantation [direct assay: PMID 1522892]
- Lif acts causally upstream of or within muscle organ morphogenesis [mutant phenotype: PMID 15716414]
- Lif acts causally upstream of or within negative regulation of cell population proliferation [genetic interaction: PMID 16691571]
- Lif acts causally upstream of or within spongiotrophoblast differentiation (occurs in extraembryonic component) [genetic interaction: PMID 16258063]
- Lif acts causally upstream of or within positive regulation of peptidyl-serine phosphorylation [sequence orthology: GO_REF:0000008]
- Lif acts causally upstream of or within negative regulation of hormone secretion [sequence orthology: GO_REF:0000008]
- Lif acts causally upstream of or within lung alveolus development (results in development of lung) [genetic interaction: PMID 16691571]
- Lif acts causally upstream of or within positive regulation of transcription by RNA polymerase II [genetic interaction: PMID 21385842]
- Lif acts causally upstream of or within maternal process involved in female pregnancy [mutant phenotype: PMID 1522892]
- Lif acts causally upstream of or within trophoblast giant cell differentiation (occurs in extraembryonic component) [genetic interaction: PMID 16258063]
- Lif acts causally upstream of or within negative regulation of meiotic nuclear division [direct assay: PMID 11203703]
- Lif acts causally upstream of or within regulation of cell differentiation [genetic interaction: PMID 16258063]
- Lif acts causally upstream of or within positive regulation of macrophage differentiation [sequence orthology: GO_REF:0000008]
- Lif acts causally upstream of or within negative regulation of ERK1 and ERK2 cascade [genetic interaction: PMID 16691571]
- Lif acts causally upstream of or within positive regulation of gene expression [genetic interaction: PMID 7959007]
- Lif acts causally upstream of or within positive regulation of astrocyte differentiation [direct assay: PMID 10486560]
- Lif acts causally upstream of or within lung alveolus development (results in development of right lung accessory lobe alveolus) [genetic interaction: PMID 16691571]
- Lif acts causally upstream of or within positive regulation of MAPK cascade [sequence orthology: GO_REF:0000008]
- Lif acts causally upstream of or within lung lobe morphogenesis [genetic interaction: PMID 16691571]
- Lif acts causally upstream of or within tyrosine phosphorylation of STAT protein [direct assay: PMID 15012602]